Curated chemical-gene interactions, Comparative Toxicogenomics Database
Organism: organism not stated

The compound results in increased expression of mRNA:
- RARA, RARB, RARG (PMID 21548569)

The compound analog binds to protein:
- NR0B2 (PMID 22136251)

The compound binds to protein:
- NR0B2 (PMID 22136251)

The compound affects the localization of protein:
- NR4A1 (PMID 17150035)

Effects on cell and tissue processes:
- the compound results in increased apoptotic process, in Cell Line, Tumor (PMID 21548569)

Compound: CD 437 (MeSH C099555)
